Synthetic Biology Tools for Programming Cell and Tissue
Programming Morphogenesis through Systems and Synthetic Biology. Jeremy J. Velazquez, et al. Trends Biotechnol. 2018 Apr;36(4):415-429. PMC6589336, F2

(A) Complex layered microRNA (miR) classification circuits incorporating gene of interest (GOI) can be engineered via cell specific, high and/or low microRNA sensors. The circuit requires high levels of miR-A and low levels of miR-B and C for transcription of the GOI. EC, Engineered DNA Circuit (B) The dCas9 system can be used to implement multiplexed activation and repression of GOI’s by various effector proteins, including transcription activators (VP64) and repressors (KRAB), DNA demethylases (TET1), and chromatin remodelers (p300), either (i.) tethered directly to the Cas9 protein, or (ii.) fused to an RNA binding domain such as MCP, Com, or PCP. M, modular effector domain []. (C) Bacchus and colleagues engineered “sender/receiver” and “processor” cells []. The genetic circuit interactions shown were successfully utilized to generate a two-way communication system that controls the permeability of an endothelial cell layer by VEGF and Ang1 expression. TRT, l-tryptophan-dependent transactivator; AlcR, acetaldehyde-dependent transactivator; VEGF, vascular endothelial growth factor; Ang1, Angiopoietin-1. (D) Morsut and colleagues developed “synNotch” system [] which incorporates modified Notch signaling pathway components into cells to create multi-layered self-organizing ring patterns. Sender cell displays GFP on plasma membrane that interacts with anti-GFP synNotch on receiver cell. SynNotch releases tTA and expresses both CD19 and red fluorescent reporter proteins. CD19 triggers anti-CD19 synNotch receptor on the adjacent cell and induces BFP. Figures 2B, 2C, and 2D are redrawings based on Shalem et al., Bacchus et al., and Morsut et al. respectively.

Candidate Homo sapiens genes, from OCR of the figure and alias matching: TET1, AAA3, MS2, AIR, CD19
